ASIC1 (Homo sapiens): relations recorded in HumanCyc
These relations were computed from reaction records, so a cited paper may support only one of the underlying steps.

ASIC1 controls transport of the chemical Cys-Gln-Asn; ammonium; cadmium(2+); calcium(2+); chromium(3+); cobalt(2+); copper(2+); hydron; iron(2+); iron(3+); lithium(1+); magnesium(2+); manganese(2+); mercury(2+); nickel(2+); potassium(1+); silver(0); sodium(1+) [PMID 1309946, 1325650, 7720699, 8626462, 8987816, 9037075 and 38 more]; trimethylsulfonium; zinc(2+).